iota-carrageenase
EC 3.2.1.157
Class: Hydrolases > Glycosylases > Glycosidases, i.e. enzymes that hydrolyse O- and S-glycosyl compounds
Systematic name: iota-carrageenan 4-beta-D-glycanohydrolase (configuration-inverting)

[Reaction]
- Endohydrolysis of (1->4)-beta-D-linkages between D-galactose 4-sulfate and 3,6-anhydro-D-galactose-2-sulfate in iota-carrageenans

[Comment]
- The main products of hydrolysis are iota-neocarratetraose sulfate and iota-neocarrahexaose sulfate. iota-Neocarraoctaose is the shortest substrate oligomer that can be cleaved. Unlike EC 3.2.1.81, beta-agarase and EC 3.2.1.83, kappa-carrageenase, this enzyme proceeds with inversion of the anomeric configuration. iota-Carrageenan differs from kappa-carrageenan by possessing a sulfo group on O-2 of the 3,6-anhydro-D-galactose residues, in addition to that present in the kappa-compound on O-4 of the D-galactose residues.

[Orthologs]
- iota-carrageenase (cgiA, K20850)

[History]
- EC 3.2.1.157 created 2006

[References]
- Barbeyron T et al. iota-Carrageenases constitute a novel family of glycoside hydrolases, unrelated to that of kappa-carrageenases. J Biol Chem 275:35499-505 (2000) PMID:10934194
- Michel G et al. The iota-carrageenase of Alteromonas fortis. A beta-helix fold-containing enzyme for the degradation of a highly polyanionic polysaccharide. J Biol Chem 276:40202-9 (2001) PMID:11493601
- Michel G et al. The structural bases of the processive degradation of iota-carrageenan, a main cell wall polysaccharide of red algae. J Mol Biol 334:421-33 (2003) PMID:14623184
